Reaction: H+ + NADPH + 3alpha-Hydroxy-5beta-androstan-17-one <-> NADP+ + 5beta-Androstane-3alpha,17alpha-diol (SABIO-RK)
MetaNetX Reaction: MNXR131731

Mus musculus: 3(or 17)alpha-hydroxysteroid dehydrogenase (EC 1.1.1.209), Akr1c21 (Q91WR5). Source: Characterization of two isoforms of mouse 3(17)alpha-hydroxysteroid dehydrogenases of the aldo-keto reductase family (PMID 15577209).
  H+ + 3alpha-Hydroxy-5beta-androstan-17-one + NADPH => 5beta-Androstane-3alpha,17alpha-diol + NADP+; tissue kidney; rate law Michaelis-Menten; recombinant; pH 7, 25 °C; kcat/Km(3alpha-Hydroxy-5beta-androstan-17-one) 1.5e+05 M^-1 s^-1, concentration(NADPH) 0.0001 M, Km(3alpha-Hydroxy-5beta-androstan-17-one) 3e-07 M, kcat 0.045 s^-1
  H+ + NADPH + 3alpha-Hydroxy-5beta-androstan-17-one => NADP+ + 5beta-Androstane-3alpha,17alpha-diol; tissue kidney; rate law Michaelis-Menten; recombinant; pH 7, 25 °C; kcat 0.05333 s^-1, kcat/Km(3alpha-Hydroxy-5beta-androstan-17-one) 1.667e+05 M^-1 s^-1, Km(3alpha-Hydroxy-5beta-androstan-17-one) 3e-07 M, concentration(NADPH) 0.0001 M